Regulon: FruR regulon
Species: Streptococcus gallolyticus UCN34
Database: RegPrecise 3
Biological process: Fructose utilization
Effector: Fructose-6-phosphate
Regulator family: DeoR
Regulator locus tag: GALLO_1319
Regulog: FruR - Streptococcaceae
Regulator type: Transcription factor
Regulation mode: repressor
Size: 3 genes in 1 operons
Method: comparative genomics reconstruction; positions are relative to the first gene's start codon

Regulated operons:
- fruR-fruB-fruA. Sites: TGAAAAAACTTGATAGAATT at -96 (score 4.8); TGATAGAATTTGATAGAAAA at -86 (score 6); TGATAGAAAATGCTTGACAA at -76 (score 6.1). Genes: fruR (GALLO_1319): Fructose utilization transcriptional regulator FruR, DeoR family; fruB (GALLO_1318): 1-phosphofructokinase (EC 2.7.1.56); fruA (GALLO_1317): Fructose-specific PTS, EIIABC component (EC 2.7.1.69).
